Ajay_Bhalla_2004_Feedback_Tuning (BioModels MODEL9089914876) (part 1 of 4)

Publication: PMID 15548210

Compartments: default_compartment (size 1e-18); geometry (size 1.5e-15); geometry_sbo_1_sbc_ (size 2.5e-21)

Species
- PKC_slash_PKC_minus_Ca [geometry]: initial 3.72078e-17
- PKC_slash_PKC_minus_DAG_minus_AA_star_ [geometry]: initial 4.91367e-18
- PKC_slash_PKC_minus_Ca_minus_AA_star_ [geometry]: initial 1.75e-16
- PKC_slash_PKC_minus_Ca_minus_memb_star_ [geometry]: initial 1.38956e-17
- PKC_slash_PKC_minus_DAG_minus_memb_star_ [geometry]: initial 9.43511e-21
- PKC_slash_PKC_minus_basal_star_ [geometry]: initial 0
- PKC_slash_PKC_minus_AA_star_ [geometry]: initial 1.81333e-17
- PKC_slash_PKC_minus_Ca_minus_DAG [geometry]: initial 8.46311e-23
- PKC_slash_PKC_minus_DAG [geometry]: initial 1.161e-16
- PKC_slash_PKC_minus_DAG_minus_AA [geometry]: initial 2.51889e-19
- PKC_slash_PKC_minus_cytosolic [geometry]: initial 1
- DAG [geometry]: initial 0
- AA [geometry]: initial 0
- PKC_minus_active_slash_PKC_minus_act_minus_raf_slash_PKC_minus_act_minus_raf_cplx [geometry]: initial 0
- PKC_minus_active_slash_PKC_minus_inact_minus_GAP_slash_PKC_minus_inact_minus_GAP_cplx [geometry]: initial 0
- PKC_minus_active_slash_PKC_minus_act_minus_GEF_slash_PKC_minus_act_minus_GEF_cplx [geometry]: initial 0
- PKC_minus_active_slash_PKC_minus_phosph_minus_neurogranin_slash_PKC_minus_phosph_minus_neurogranin_cplx [geometry]: initial 0
- PKC_minus_active_slash_PKC_minus_phosph_minus_ng_minus_CaM_slash_PKC_minus_phosph_minus_ng_minus_CaM_cplx [geometry]: initial 0
- PKC_minus_active_slash_phosph_minus_AC2_slash_phosph_minus_AC2_cplx [geometry]: initial 0
- PLA2_slash_PLA2_minus_cytosolic [geometry]: initial 0.4
- PLA2_slash_PLA2_minus_Ca_star_ [geometry]: initial 0
- PLA2_slash_PLA2_minus_Ca_star__slash_kenz_slash_kenz_cplx [geometry]: initial 0
- PLA2_slash_PIP2_minus_PLA2_star_ [geometry]: initial 0
- PLA2_slash_PIP2_minus_PLA2_star__slash_kenz_slash_kenz_cplx [geometry]: initial 0
- PLA2_slash_PIP2_minus_Ca_minus_PLA2_star_ [geometry]: initial 0
- PLA2_slash_PIP2_minus_Ca_minus_PLA2_star__slash_kenz_slash_kenz_cplx [geometry]: initial 0
- PLA2_slash_DAG_minus_Ca_minus_PLA2_star_ [geometry]: initial 0
- PLA2_slash_DAG_minus_Ca_minus_PLA2_star__slash_kenz_slash_kenz_cplx [geometry]: initial 0
- PLA2_slash_PLA2_star__minus_Ca [geometry]: initial 0
- PLA2_slash_PLA2_star__minus_Ca_slash_kenz_slash_kenz_cplx [geometry]: initial 0
- PLA2_slash_PLA2_star_ [geometry]: initial 0
- MAPK_star_ [geometry]: initial 0
- MAPK_star__slash_MAPK_star__slash_MAPK_star__cplx [geometry]: initial 0
- MAPK_star__slash_MAPK_star__minus_feedback_slash_MAPK_star__minus_feedback_cplx [geometry]: initial 0
- MAPK_star__slash_phosph_Sos_slash_phosph_Sos_cplx [geometry]: initial 0
- IP3 [geometry]: initial 0.73
- PLCbeta_slash_PLC [geometry]: initial 0.8
- PLCbeta_slash_PLC_minus_Ca [geometry]: initial 0
- PLCbeta_slash_PLC_minus_Ca_slash_PLC_minus_Ca_slash_PLC_minus_Ca_cplx [geometry]: initial 0
- PLCbeta_slash_PLC_minus_Ca_minus_Gq [geometry]: initial 0
- PLCbeta_slash_PLC_minus_Ca_minus_Gq_slash_PLCb_minus_Ca_minus_Gq_slash_PLCb_minus_Ca_minus_Gq_cplx [geometry]: initial 0
- PLCbeta_slash_PLC_minus_Gq [geometry]: initial 0
- BetaGamma [geometry]: initial 0
- G_star_GTP [geometry]: initial 0
- G_star_GDP [geometry]: initial 0
- Gq_slash_G_minus_GDP [geometry]: initial 1
- Gq_slash_mGluR [geometry]: initial 0.3
- Gq_slash_Rec_minus_Glu [geometry]: initial 0
- Gq_slash_Rec_minus_Gq [geometry]: initial 0
- Gq_slash_Rec_minus_Glu_minus_Gq [geometry]: initial 0
- Gq_slash_Blocked_minus_rec_minus_Gq [geometry]: initial 0
- MAPK_slash_craf_minus_1 [geometry]: initial 0.5
- MAPK_slash_craf_minus_1_star_ [geometry]: initial 0
- MAPK_slash_MAPKK [geometry]: initial 0.5
- MAPK_slash_MAPK [geometry]: initial 3.6
- MAPK_slash_craf_minus_1_star__star_ [geometry]: initial 0
- MAPK_slash_MAPK_minus_tyr [geometry]: initial 0
- MAPK_slash_MAPKK_star_ [geometry]: initial 0
- MAPK_slash_MAPKK_star__slash_MAPKKtyr_slash_MAPKKtyr_cplx [geometry]: initial 0
- MAPK_slash_MAPKK_star__slash_MAPKKthr_slash_MAPKKthr_cplx [geometry]: initial 0
- MAPK_slash_MAPKK_minus_ser [geometry]: initial 0
- MAPK_slash_Raf_minus_GTP_minus_Ras [geometry]: initial 0
- MAPK_slash_Raf_minus_GTP_minus_Ras_slash_Raf_minus_GTP_minus_Ras_dot_1_slash_Raf_minus_GTP_minus_Ras_dot_1_cplx [geometry]: initial 0
- MAPK_slash_Raf_minus_GTP_minus_Ras_slash_Raf_minus_GTP_minus_Ras_dot_2_slash_Raf_minus_GTP_minus_Ras_dot_2_cplx [geometry]: initial 0
- MAPK_slash_Raf_star__minus_GTP_minus_Ras [geometry]: initial 0
- MAPK_slash_Raf_star__minus_GTP_minus_Ras_slash_Raf_star__minus_GTP_minus_Ras_dot_1_slash_Raf_star__minus_GTP_minus_Ras_dot_1_cplx [geometry]: initial 0
- MAPK_slash_Raf_star__minus_GTP_minus_Ras_slash_Raf_star__minus_GTP_minus_Ras_dot_2_slash_Raf_star__minus_GTP_minus_Ras_dot_2_cplx [geometry]: initial 0
- MKP_minus_1 [geometry]: initial 0.024
- MKP_minus_1_slash_MKP1_minus_tyr_minus_deph_slash_MKP1_minus_tyr_minus_deph_cplx [geometry]: initial 0
- MKP_minus_1_slash_MKP1_minus_thr_minus_deph_slash_MKP1_minus_thr_minus_deph_cplx [geometry]: initial 0
- PPhosphatase2A [geometry]: initial 1
- PPhosphatase2A_slash_craf_minus_deph_slash_craf_minus_deph_cplx [geometry]: initial 0
- PPhosphatase2A_slash_MAPKK_minus_deph_slash_MAPKK_minus_deph_cplx [geometry]: initial 0
- PPhosphatase2A_slash_MAPKK_minus_deph_minus_ser_slash_MAPKK_minus_deph_minus_ser_cplx [geometry]: initial 0
- PPhosphatase2A_slash_craf_star__star__minus_deph_slash_craf_star__star__minus_deph_cplx [geometry]: initial 0
- Ras_slash_GEF_minus_Gprot_minus_bg [geometry]: initial 0
- Ras_slash_GEF_minus_Gprot_minus_bg_slash_GEF_minus_bg_act_minus_ras_slash_GEF_minus_bg_act_minus_ras_cplx [geometry]: initial 0
- Ras_slash_inact_minus_GEF [geometry]: initial 0.1
- Ras_slash_GEF_star_ [geometry]: initial 0
- Ras_slash_GEF_star__slash_GEF_star__minus_act_minus_ras_slash_GEF_star__minus_act_minus_ras_cplx [geometry]: initial 0
- Ras_slash_GTP_minus_Ras [geometry]: initial 0
- Ras_slash_GDP_minus_Ras [geometry]: initial 0.5
- Ras_slash_GAP_star_ [geometry]: initial 0
- Ras_slash_GAP [geometry]: initial 0.01
- Ras_slash_GAP_slash_GAP_minus_inact_minus_ras_slash_GAP_minus_inact_minus_ras_cplx [geometry]: initial 0
- Ras_slash_inact_minus_GEF_star_ [geometry]: initial 0
- Ras_slash_CaM_minus_GEF [geometry]: initial 0
- Ras_slash_CaM_minus_GEF_slash_CaM_minus_GEF_minus_act_minus_ras_slash_CaM_minus_GEF_minus_act_minus_ras_cplx [geometry]: initial 0
- PKA_minus_active [geometry]: initial 0
- PKA_minus_active_slash_PKA_minus_phosph_minus_GEF_slash_PKA_minus_phosph_minus_GEF_cplx [geometry]: initial 0
- PKA_minus_active_slash_PKA_minus_phosph_minus_I1_slash_PKA_minus_phosph_minus_I1_cplx [geometry]: initial 0
- PKA_minus_active_slash_phosph_minus_PDE_slash_phosph_minus_PDE_cplx [geometry]: initial 0
- CaM_minus_Ca4 [geometry]: initial 0
- Shc_star__dot_Sos_dot_Grb2 [geometry]: initial 0
- Shc_star__dot_Sos_dot_Grb2_slash_Sos_dot_Ras_GEF_slash_Sos_dot_Ras_GEF_cplx [geometry]: initial 0
- EGFR_slash_EGFR [geometry]: initial 0.166667
- EGFR_slash_L_dot_EGFR [geometry]: initial 0
- EGFR_slash_L_dot_EGFR_slash_phosph_PLC_g_slash_phosph_PLC_g_cplx [geometry]: initial 0
- EGFR_slash_L_dot_EGFR_slash_phosph_Shc_slash_phosph_Shc_cplx [geometry]: initial 0
- EGFR_slash_SHC [geometry]: initial 0.5
- EGFR_slash_SHC_star_ [geometry]: initial 0
- EGFR_slash_Internal_L_dot_EGFR [geometry]: initial 0
- Sos_slash_Sos_star__dot_Grb2 [geometry]: initial 0
- Sos_slash_Grb2 [geometry]: initial 1
- Sos_slash_Sos_dot_Grb2 [geometry]: initial 0
- Sos_slash_Sos_star_ [geometry]: initial 0
- Sos_slash_Sos [geometry]: initial 0.1
- PLC_g_slash_PLC_g [geometry]: initial 0.82
- PLC_g_slash_PLC_G_star_ [geometry]: initial 0
- PLC_g_slash_Ca_dot_PLC_g [geometry]: initial 0
- PLC_g_slash_Ca_dot_PLC_g_star_ [geometry]: initial 0
- CaMKII_slash_CaMKII [geometry]: initial 70
- CaMKII_slash_CaMKII_minus_CaM [geometry]: initial 0
- CaMKII_slash_CaMKII_minus_thr286_star__minus_CaM [geometry]: initial 0
- CaMKII_slash_CaMKII_star__star__star_ [geometry]: initial 0
- CaMKII_slash_CaMKII_minus_thr286 [geometry]: initial 0
- CaMKII_slash_CaMK_minus_thr306 [geometry]: initial 0
- CaMKII_slash_tot_CaM_CaMKII_slash_CaM_act_305_slash_CaM_act_305_cplx [geometry]: initial 0
- CaMKII_slash_tot_CaM_CaMKII_slash_CaM_act_286_slash_CaM_act_286_cplx [geometry]: initial 0
- CaMKII_slash_tot_autonomous_CaMKII_slash_auton_305_slash_auton_305_cplx [geometry]: initial 0
- CaMKII_slash_tot_autonomous_CaMKII_slash_auton_286_slash_auton_286_cplx [geometry]: initial 0
- PP1_minus_active [geometry]: initial 1.8
- PP1_minus_active_slash_Deph_minus_thr286_slash_Deph_minus_thr286_cplx [geometry]: initial 0
- PP1_minus_active_slash_Deph_minus_thr305_slash_Deph_minus_thr305_cplx [geometry]: initial 0
- PP1_minus_active_slash_Deph_minus_thr306_slash_Deph_minus_thr306_cplx [geometry]: initial 0
- PP1_minus_active_slash_Deph_minus_thr286c_slash_Deph_minus_thr286c_cplx [geometry]: initial 0
- PP1_minus_active_slash_Deph_thr286b_slash_Deph_thr286b_cplx [geometry]: initial 0
- CaM_slash_CaM [geometry]: initial 20
- CaM_slash_neurogranin_minus_CaM [geometry]: initial 0
- CaM_slash_neurogranin_star_ [geometry]: initial 0
- CaM_slash_neurogranin [geometry]: initial 10
- CaM_minus_Ca3 [geometry]: initial 0
- CaM_minus_TR2_minus_Ca2 [geometry]: initial 0
- CaM_po_Ca_pc_n_minus_CaNAB_slash_dephosph_neurogranin_slash_dephosph_neurogranin_cplx [geometry]: initial 0
- CaM_po_Ca_pc_n_minus_CaNAB_slash_dephosph_inhib1_slash_dephosph_inhib1_cplx [geometry]: initial 0
- CaM_po_Ca_pc_n_minus_CaNAB_slash_dephosph_minus_PP1_minus_I_star__slash_dephosph_minus_PP1_minus_I_star__cplx [geometry]: initial 0
- PP1_slash_I1 [geometry]: initial 1.8
- PP1_slash_I1_star_ [geometry]: initial 0.001
- PP1_slash_PP1_minus_I1_star_ [geometry]: initial 0
- PP1_slash_PP1_minus_I1 [geometry]: initial 0
- PP2A [geometry]: initial 0.12
- PP2A_slash_PP2A_minus_dephosph_minus_I1_slash_PP2A_minus_dephosph_minus_I1_cplx [geometry]: initial 0
- PP2A_slash_PP2A_minus_dephosph_minus_PP1_minus_I_star__slash_PP2A_minus_dephosph_minus_PP1_minus_I_star__cplx [geometry]: initial 0
- CaNAB_minus_Ca4 [geometry]: initial 0
- CaNAB_minus_Ca4_slash_dephosph_inhib1_noCaM_slash_dephosph_inhib1_noCaM_cplx [geometry]: initial 0
- PP2B_slash_CaNAB [geometry]: initial 1
- PP2B_slash_CaNAB_minus_Ca2 [geometry]: initial 0
- PP2B_slash_CaMCa3_minus_CaNAB [geometry]: initial 0
- PP2B_slash_CaMCa2_minus_CANAB [geometry]: initial 0
- PP2B_slash_CaMCa4_minus_CaNAB [geometry]: initial 0
- PKA_slash_R2C2 [geometry]: initial 0.5
- PKA_slash_R2C2_minus_cAMP [geometry]: initial 0
- PKA_slash_R2C2_minus_cAMP2 [geometry]: initial 0
- PKA_slash_R2C2_minus_cAMP3 [geometry]: initial 0
- PKA_slash_R2C2_minus_cAMP4 [geometry]: initial 0
- PKA_slash_R2C_minus_cAMP4 [geometry]: initial 0
- PKA_slash_R2_minus_cAMP4 [geometry]: initial 0
- PKA_slash_PKA_minus_inhibitor [geometry]: initial 0.25
- PKA_slash_inhibited_minus_PKA [geometry]: initial 0
- cAMP [geometry]: initial 0
- AC_slash_AC1_minus_CaM [geometry]: initial 0
- AC_slash_AC1 [geometry]: initial 0.02
- AC_slash_AC2_star_ [geometry]: initial 0
- AC_slash_AC2_minus_Gs [geometry]: initial 0
- AC_slash_AC2 [geometry]: initial 0.015
- AC_slash_AC1_minus_Gs [geometry]: initial 0
- AC_slash_AMP [geometry_sbo_1_sbc_]: initial 325493
- AC_slash_AC2_star__minus_Gs [geometry]: initial 0
- AC_slash_cAMP_minus_PDE [geometry]: initial 0.45
- AC_slash_cAMP_minus_PDE_slash_PDE_slash_PDE_cplx [geometry]: initial 0
- AC_slash_cAMP_minus_PDE_star_ [geometry]: initial 0
- AC_slash_cAMP_minus_PDE_star__slash_PDE_star__slash_PDE_star__cplx [geometry]: initial 0
- AC_slash_PDE1 [geometry]: initial 2
- AC_slash_PDE1_slash_PDE1_slash_PDE1_cplx [geometry]: initial 0
- AC_slash_CaM_dot_PDE1 [geometry]: initial 0
- AC_slash_CaM_dot_PDE1_slash_CaM_dot_PDE1_slash_CaM_dot_PDE1_cplx [geometry]: initial 0
- Gs_minus_alpha [geometry]: initial 0
- Ca [geometry]: initial 0.08
- Ca_input [geometry]: initial 0
- PLA2_slash_APC [geometry]: initial 30; fixed. arachodonylphosphatidylcholine is the favoured substrate from Wijkander and Sundler, JBC 202 pp 873-880, 1991. Their assay used 30 uM substrate, which is what the kinetics in this model are based on. For the later model we should locate a more realistic value for APC.
- temp_minus_PIP2 [geometry]: initial 2.5; fixed. This isn\'t explicitly present in the M&L model, but is obviously needed. I assume its conc is fixed at 1uM for now, which is a bit high. PLA2 is stim 7x by PIP2 @ 0.5 uM (Leslie and Channon BBA 1045:261(1990) Leslie and Channon say PIP2 is present at 0.1 - 0.2mol% range in membs, which comes to 50 nM. Ref is Majerus et al Cell 37 pp 701-703 1984 Lets use a lower level of 30 nM, same ref....
- Glu [geometry]: initial 0; fixed. Varying the amount of (steady state) glu between .01 uM and up, the final amount of G*GTP complex does not change much. This means that the system should be reasonably robust wr to the amount of glu in the synaptic cleft. It would be nice to know how fast it is removed.
- PLCbeta_slash_Inositol [geometry]: initial 0; fixed
- PLCbeta_slash_PC [geometry_sbo_1_sbc_]: initial 0; fixed. Phosphatidylcholine is the main (around 55%) metabolic product of DAG, follwed by PE (around 25%). Ref is Welsh and Cabot, JCB35:231-245(1987)
- PIP2 [geometry]: initial 10; fixed
- Gq_slash_mGluRAntag [geometry]: initial 0; fixed. I am implementing this as acting only on the Rec-Gq complex, based on a more complete model PLC_Gq48.g which showed that the binding to the rec alone contributed only a small amount.
- EGFR_slash_EGF [geometry]: initial 0; fixed
- AC_slash_ATP [geometry]: initial 5000; fixed. ATP is present in all cells between 2 and 10 mM. See Lehninger.
- PKC_minus_active [geometry]: initial 0; fixed
- CaMKII_slash_tot_CaM_CaMKII [geometry]: initial 0; fixed
- CaMKII_slash_tot_autonomous_CaMKII [geometry]: initial 0; fixed
- CaM_po_Ca_pc_n_minus_CaNAB [geometry]: initial 0; fixed

Reactions
1. PKC_slash_PKC_minus_act_minus_by_minus_Ca: PKC_slash_PKC_minus_cytosolic [geometry] + Ca [geometry] <=> PKC_slash_PKC_minus_Ca [geometry]
   rate = kf * PKC_slash_PKC_minus_cytosolic * Ca - kb * PKC_slash_PKC_minus_Ca
   with kf = 9.00005e-16 litre^2 10^-6 mole^-1 second^-1, kb = 7.5e-16 litre second^-1
   Need est of rate of assoc of Ca and PKC. Assume it is fast The original parameter-searched kf of 439.4 has been scaled by 1/6e8 to account for change of units to n. Kf now 8.16e-7, kb=.6085 Raised kf to 1e-6 to match Ca curve, kb to .5
2. PKC_slash_PKC_minus_act_minus_by_minus_DAG: DAG [geometry] + PKC_slash_PKC_minus_Ca [geometry] <=> PKC_slash_PKC_minus_Ca_minus_DAG [geometry]
   rate = kf * DAG * PKC_slash_PKC_minus_Ca - kb * PKC_slash_PKC_minus_Ca_minus_DAG
   with kf = 1.19997e-17 litre^2 10^-6 mole^-1 second^-1, kb = 1.29522e-14 litre second^-1
   Need est of rate. Assume it is fast Obtained from param search kf raised 10 X : see Shinomura et al PNAS 88 5149-5153 1991. kf changed from 3.865e-7 to 2.0e-7 in line with closer analysis of Shinomura data. 26 June 1996: Corrected DAG data: reduce kf 15x from 2e-7 to 1.333e-8
3. PKC_slash_PKC_minus_Ca_minus_to_minus_memb: PKC_slash_PKC_minus_Ca [geometry] <=> PKC_slash_PKC_minus_Ca_minus_memb_star_ [geometry]
   rate = kf * PKC_slash_PKC_minus_Ca - kb * PKC_slash_PKC_minus_Ca_minus_memb_star_
   with kf = 1.90575e-15 litre second^-1, kb = 5.2539e-15 litre second^-1
4. PKC_slash_PKC_minus_DAG_minus_to_minus_memb: PKC_slash_PKC_minus_Ca_minus_DAG [geometry] <=> PKC_slash_PKC_minus_DAG_minus_memb_star_ [geometry]
   rate = kf * PKC_slash_PKC_minus_Ca_minus_DAG - kb * PKC_slash_PKC_minus_DAG_minus_memb_star_
   with kf = 1.5e-15 litre second^-1, kb = 1.5e-16 litre second^-1
   Raise kb from .087 to 0.1 to match data from Shinomura et al. Lower kf from 1.155 to 1.0 to match data from Shinomura et al.
5. PKC_slash_PKC_minus_act_minus_by_minus_Ca_minus_AA: PKC_slash_PKC_minus_Ca [geometry] + AA [geometry] <=> PKC_slash_PKC_minus_Ca_minus_AA_star_ [geometry]
   rate = kf * PKC_slash_PKC_minus_Ca * AA - kb * PKC_slash_PKC_minus_Ca_minus_AA_star_
   with kf = 1.79996e-18 litre^2 10^-6 mole^-1 second^-1, kb = 1.5e-16 litre second^-1
   Schaechter and Benowitz We have to increase Kf for conc scaling Changed kf to 2e-9 on Sept 19, 94. This gives better match.
6. PKC_slash_PKC_minus_act_minus_by_minus_DAG_minus_AA: PKC_slash_PKC_minus_DAG_minus_AA [geometry] <=> PKC_slash_PKC_minus_DAG_minus_AA_star_ [geometry]
   rate = kf * PKC_slash_PKC_minus_DAG_minus_AA - kb * PKC_slash_PKC_minus_DAG_minus_AA_star_
   with kf = 3e-15 litre second^-1, kb = 3e-16 litre second^-1
   Assume slowish too. Schaechter and Benowitz
7. PKC_slash_PKC_minus_basal_minus_act: PKC_slash_PKC_minus_cytosolic [geometry] <=> PKC_slash_PKC_minus_basal_star_ [geometry]
   rate = kf * PKC_slash_PKC_minus_cytosolic - kb * PKC_slash_PKC_minus_basal_star_
   with kf = 1.5e-15 litre second^-1, kb = 7.5e-14 litre second^-1
   Initial basal levels were set by kf = 1, kb = 20. In model, though, the basal levels of PKC activity are higher.
8. PKC_slash_PKC_minus_act_minus_by_minus_AA: AA [geometry] + PKC_slash_PKC_minus_cytosolic [geometry] <=> PKC_slash_PKC_minus_AA_star_ [geometry]
   rate = kf * AA * PKC_slash_PKC_minus_cytosolic - kb * PKC_slash_PKC_minus_AA_star_
   with kf = 1.79996e-19 litre^2 10^-6 mole^-1 second^-1, kb = 1.5e-16 litre second^-1
   Raise kf from 1.667e-10 to 2e-10 to get better match to data.
9. PKC_slash_PKC_minus_n_minus_DAG: PKC_slash_PKC_minus_cytosolic [geometry] + DAG [geometry] <=> PKC_slash_PKC_minus_DAG [geometry]
   rate = kf * PKC_slash_PKC_minus_cytosolic * DAG - kb * PKC_slash_PKC_minus_DAG
   with kf = 9.00004e-19 litre^2 10^-6 mole^-1 second^-1, kb = 1.5e-16 litre second^-1
   kf raised 10 X based on Shinomura et al PNAS 88 5149-5153 1991 closer analysis of Shinomura et al: kf now 1e-8 (was 1.66e-8). Further tweak. To get sufficient AA synergy, increase kf to 1.5e-8 26 June 1996: Corrected DAG levels: reduce kf by 15x from 1.5e-8 to 1e-9
10. PKC_slash_PKC_minus_n_minus_DAG_minus_AA: PKC_slash_PKC_minus_DAG [geometry] + AA [geometry] <=> PKC_slash_PKC_minus_DAG_minus_AA [geometry]
   rate = kf * PKC_slash_PKC_minus_DAG * AA - kb * PKC_slash_PKC_minus_DAG_minus_AA
   with kf = 2.7e-17 litre^2 10^-6 mole^-1 second^-1, kb = 3e-15 litre second^-1
   Reduced kf to 0.66X to match Shinomura et al data. Initial: kf = 3.3333e-9 New: 2e-9 Newer: 2e-8 kb was 0.2 now 2.
11. PLA2_slash_PLA2_minus_Ca_minus_act: PLA2_slash_PLA2_minus_cytosolic [geometry] + Ca [geometry] <=> PLA2_slash_PLA2_minus_Ca_star_ [geometry]
   rate = kf * PLA2_slash_PLA2_minus_cytosolic * Ca - kb * PLA2_slash_PLA2_minus_Ca_star_
   with kf = 1.49999e-15 litre^2 10^-6 mole^-1 second^-1, kb = 1.5e-16 litre second^-1
   Leslie and Channon BBA 1045 (1990) 261-270 fig6 pp267.
12. PLA2_slash_PIP2_minus_PLA2_minus_act: temp_minus_PIP2 [geometry] + PLA2_slash_PLA2_minus_cytosolic [geometry] <=> PLA2_slash_PIP2_minus_PLA2_star_ [geometry]
   rate = kf * temp_minus_PIP2 * PLA2_slash_PLA2_minus_cytosolic - kb * PLA2_slash_PIP2_minus_PLA2_star_
   with kf = 1.79996e-18 litre^2 10^-6 mole^-1 second^-1, kb = 7.5e-16 litre second^-1
13. PLA2_slash_PIP2_minus_Ca_minus_PLA2_minus_act: temp_minus_PIP2 [geometry] + PLA2_slash_PLA2_minus_Ca_star_ [geometry] <=> PLA2_slash_PIP2_minus_Ca_minus_PLA2_star_ [geometry]
   rate = kf * temp_minus_PIP2 * PLA2_slash_PLA2_minus_Ca_star_ - kb * PLA2_slash_PIP2_minus_Ca_minus_PLA2_star_
   with kf = 1.79996e-17 litre^2 10^-6 mole^-1 second^-1, kb = 1.5e-16 litre second^-1
14. PLA2_slash_DAG_minus_Ca_minus_PLA2_minus_act: DAG [geometry] + PLA2_slash_PLA2_minus_Ca_star_ [geometry] <=> PLA2_slash_DAG_minus_Ca_minus_PLA2_star_ [geometry]
   rate = kf * DAG * PLA2_slash_PLA2_minus_Ca_star_ - kb * PLA2_slash_DAG_minus_Ca_minus_PLA2_star_
   with kf = 4.49996e-18 litre^2 10^-6 mole^-1 second^-1, kb = 6e-15 litre second^-1
   27 June 1996 Scaled kf down by 0.015 from 3.33e-7 to 5e-9 to fit with revised DAG estimates and use of mole-fraction to calculate eff on PLA2.
15. PLA2_slash_Degrade_minus_AA: AA [geometry] <=> PLA2_slash_APC [geometry]
   rate = kf * AA - kb * PLA2_slash_APC
   with kf = 6e-16 litre second^-1, kb = 0 litre second^-1
   I need to check if the AA degradation pathway really leads back to APC. Anyway, it is a convenient buffered pool to dump it back into. For the purposes of the full model we use a rate of degradation of 0.2/sec Raised decay to 0.4 : see PLA35.g notes for Feb17
16. PLA2_slash_PLA2_star__minus_Ca_minus_act: PLA2_slash_PLA2_star_ [geometry] + Ca [geometry] <=> PLA2_slash_PLA2_star__minus_Ca [geometry]
   rate = kf * PLA2_slash_PLA2_star_ * Ca - kb * PLA2_slash_PLA2_star__minus_Ca
   with kf = 9.00004e-15 litre^2 10^-6 mole^-1 second^-1, kb = 1.5e-16 litre second^-1
   To start off, same kinetics as the PLA2-Ca-act direct pathway. Oops ! Missed out the Ca input to this pathway first time round. Let\'s raise the forward rate about 3x to 5e-6. This will let us reduce the rather high rates we have used for the kenz on PLA2*-Ca. In fact, it may be that the rates are not that different, just that this pathway for getting the PLA2 to the memb is more efficien....
17. PLA2_slash_dephosphorylate_minus_PLA2_star_: PLA2_slash_PLA2_star_ [geometry] <=> PLA2_slash_PLA2_minus_cytosolic [geometry]
   rate = kf * PLA2_slash_PLA2_star_ - kb * PLA2_slash_PLA2_minus_cytosolic
   with kf = 2.55e-16 litre second^-1, kb = 0 litre second^-1
18. PLCbeta_slash_Act_minus_PLC_minus_Ca: Ca [geometry] + PLCbeta_slash_PLC [geometry] <=> PLCbeta_slash_PLC_minus_Ca [geometry]
   rate = kf * Ca * PLCbeta_slash_PLC - kb * PLCbeta_slash_PLC_minus_Ca
   with kf = 4.49995e-15 litre^2 10^-6 mole^-1 second^-1, kb = 1.5e-15 litre second^-1
   Affinity for Ca = 1uM without AlF, 0.1 with: from Smrcka et al science 251 pp 804-807 1991 so [Ca].kf = kb so kb/kf = 1 * 6e5 = 1/1.66e-6 11 June 1996: Raised affinity to 5e-6 to maintain balance. See notes.
19. PLCbeta_slash_Degrade_minus_IP3: IP3 [geometry] <=> PLCbeta_slash_Inositol [geometry]
   rate = kf * IP3 - kb * PLCbeta_slash_Inositol
   with kf = 3.75e-15 litre second^-1, kb = 0 litre second^-1
   The enzyme is IP3 5-phosphomonesterase. about 45K. Actual products are Ins(1,4)P2, and cIns(1:2,4,5)P3. review in Majerus et al Science 234 1519-1526, 1986. Meyer and Stryer 1988 PNAS 85:5051-5055 est decay of IP3 at 1-3/sec
20. PLCbeta_slash_Degrade_minus_DAG: DAG [geometry] <=> PLCbeta_slash_PC [geometry_sbo_1_sbc_]
   rate = kf * DAG - kb * PLCbeta_slash_PC
   with kf = 2.25e-16 litre second^-1, kb = 0 litre second^-1
   These rates are the same as for degrading IP3, but I am sure that they could be improved. Lets double kf to 0.2, since the amount of DAG in the cell should be <= 1uM. Need to double it again, for the same reason. kf now 0.5 27 June 1996 kf is now 0.02 to get 50 sec time course 30 Aug 1997: Raised kf to 0.11 to accomodate PLC_gamma 27 Mar 1998: kf now 0.15 for PLC_gamma
21. PLCbeta_slash_Act_minus_PLC_minus_by_minus_Gq: G_star_GTP [geometry] + PLCbeta_slash_PLC_minus_Ca [geometry] <=> PLCbeta_slash_PLC_minus_Ca_minus_Gq [geometry]
   rate = kf * G_star_GTP * PLCbeta_slash_PLC_minus_Ca - kb * PLCbeta_slash_PLC_minus_Ca_minus_Gq
   with kf = 3.78e-14 litre^2 10^-6 mole^-1 second^-1, kb = 1.5e-15 litre second^-1
   Affinity for Gq is > 20 nM (Smrcka et al Science251 804-807 1991) so [Gq].kf = kb so 40nM * 6e5 = kb/kf = 24e3 so kf = 4.2e-5, kb =1
22. PLCbeta_slash_Inact_minus_PLC_minus_Gq: PLCbeta_slash_PLC_minus_Ca_minus_Gq [geometry] <=> G_star_GDP [geometry] + PLCbeta_slash_PLC_minus_Ca [geometry]
   rate = kf * PLCbeta_slash_PLC_minus_Ca_minus_Gq - kb * G_star_GDP * PLCbeta_slash_PLC_minus_Ca
   with kf = 1.995e-17 litre second^-1, kb = 0 litre^2 10^-6 mole^-1 second^-1
   This process is assumed to be directly caused by the inactivation of the G*GTP to G*GDP. Hence, kf = .013 /sec = 0.8/min, same as the rate for Inact-G. kb = 0 since this is irreversible. We may be interested in studying the role of PLC as a GAP. If so, the kf would be faster here than in Inact-G
23. PLCbeta_slash_PLC_minus_bind_minus_Gq: PLCbeta_slash_PLC [geometry] + G_star_GTP [geometry] <=> PLCbeta_slash_PLC_minus_Gq [geometry]
   rate = kf * PLCbeta_slash_PLC * G_star_GTP - kb * PLCbeta_slash_PLC_minus_Gq
   with kf = 3.78e-15 litre^2 10^-6 mole^-1 second^-1, kb = 1.5e-15 litre second^-1
   this binding does not produce active PLC. This step was needed to implement the described (Smrcka et al) increase in affinity for Ca by PLC once Gq was bound. The kinetics are the same as the binding step for Ca-PLC to Gq. June 1996: Changed the kf to 4.2e-5 to 4.2e-6 to preserve balance around the reactions.
24. PLCbeta_slash_PLC_minus_Gq_minus_bind_minus_Ca: Ca [geometry] + PLCbeta_slash_PLC_minus_Gq [geometry] <=> PLCbeta_slash_PLC_minus_Ca_minus_Gq [geometry]
   rate = kf * Ca * PLCbeta_slash_PLC_minus_Gq - kb * PLCbeta_slash_PLC_minus_Ca_minus_Gq
   with kf = 4.49996e-14 litre^2 10^-6 mole^-1 second^-1, kb = 1.5e-15 litre second^-1
   this step has a high affinity for Ca, from Smrcka et al. 0.1uM so kf /kb = 1/6e4 = 1.666e-5:1. See the Act-PLC-by-Gq reac. 11 Jun 1996: Raised kf to 5e-5 based on match to conc-eff curves from Smrcka et al.
25. Gq_slash_RecLigandBinding: Gq_slash_mGluR [geometry] + Glu [geometry] <=> Gq_slash_Rec_minus_Glu [geometry]
   rate = kf * Gq_slash_mGluR * Glu - kb * Gq_slash_Rec_minus_Glu
   with kf = 2.52005e-14 litre^2 10^-6 mole^-1 second^-1, kb = 1.5e-14 litre second^-1
   kf = kf from text = 1e7 / M / sec = 10 /uM/sec = 10 / 6e5 / # / sec = 1.67e-5 kb = kr from text = 60 / sec Note that we continue to use uM here since [phenylephrine] is also in uM. From Martin et al FEBS Lett 316:2 191-196 1993 we have Kd = 600 nM Assuming kb = 10/sec, we get kf = 10/(0.6 uM * 6e5) = 2.8e-5 1/sec/#
26. Gq_slash_Basal_minus_Act_minus_G: Gq_slash_G_minus_GDP [geometry] <=> G_star_GTP [geometry] + BetaGamma [geometry]
   rate = kf * Gq_slash_G_minus_GDP - kb * G_star_GTP * BetaGamma
   with kf = 1.5e-19 litre second^-1, kb = 0 litre^2 10^-6 mole^-1 second^-1
   kf = kg1 = 0.01/sec, kb = 0. This is the basal exchange of GTP for GDP.
27. Gq_slash_Trimerize_minus_G: G_star_GDP [geometry] + BetaGamma [geometry] <=> Gq_slash_G_minus_GDP [geometry]
   rate = kf * G_star_GDP * BetaGamma - kb * Gq_slash_G_minus_GDP
   with kf = 9.00004e-15 litre^2 10^-6 mole^-1 second^-1, kb = 0 litre second^-1
   kf == kg3 = 1e-5 /cell/sec. As usual, there is no back-reaction kb = 0
28. Gq_slash_Inact_minus_G: G_star_GTP [geometry] <=> G_star_GDP [geometry]
   rate = kf * G_star_GTP - kb * G_star_GDP
   with kf = 1.995e-17 litre second^-1, kb = 0 litre second^-1
   From Berstein et al JBC 267:12 8081-8088 1992, kcat for GTPase activity of Gq is only 0.8/min
29. Gq_slash_Rec_minus_Glu_minus_bind_minus_Gq: Gq_slash_G_minus_GDP [geometry] + Gq_slash_Rec_minus_Glu [geometry] <=> Gq_slash_Rec_minus_Glu_minus_Gq [geometry]
   rate = kf * Gq_slash_G_minus_GDP * Gq_slash_Rec_minus_Glu - kb * Gq_slash_Rec_minus_Glu_minus_Gq
   with kf = 9.00004e-18 litre^2 10^-6 mole^-1 second^-1, kb = 1.5e-19 litre second^-1
   This is the k1-k2 equivalent for enzyme complex formation in the binding of Rec-Glu to Gq. See Fay et al Biochem 30 5066-5075 1991. kf = 5e-5 which is nearly the same as calculated by Fay et al. (4.67e-5) kb = .04 June 1996: Closer reading of Fay et al suggests that kb <= 0.0001, so kf = 1e-8 by detailed balance. This reaction appears to be neglible.
30. Gq_slash_Glu_minus_bind_minus_Rec_minus_Gq: Glu [geometry] + Gq_slash_Rec_minus_Gq [geometry] <=> Gq_slash_Rec_minus_Glu_minus_Gq [geometry]
   rate = kf * Glu * Gq_slash_Rec_minus_Gq - kb * Gq_slash_Rec_minus_Glu_minus_Gq
   with kf = 2.52005e-14 litre^2 10^-6 mole^-1 second^-1, kb = 1.5e-16 litre second^-1
   From Fay et al kb3 = kb = 1.06e-3 which is rather slow. k+1 = kf = 2.8e7 /M/sec= 4.67e-5/sec use 5e-5. However, the Kd from Martin et al may be more appropriate, as this is Glu not the system from Fay. kf = 2.8e-5, kb = 10 Let us compromise. since we have the Fay model, keep kf = k+1 = 2.8e-5. But kb (k-3) is .01 * k-1 from Fay. Scaling by .01, kb = .01 * 10 = 0.1